ATXN7 (ataxin 7)
Signalling relations curated in SPIKE. Organism: Homo sapiens.

- Member of: TFTC (complex)
- Interacts with: H2BC15 (Y2H) [PMID 17145710]; TRRAP (Y2H) [PMID 15115762, 17145710]; H2BC5 (Y2H) [PMID 17145710]; PSMC1 (IP) [PMID 16713569]; RAD23A (IP) [PMID 16713569]; KAT2A (Y2H) [PMID 17145710]; TAF10 (Y2H) [PMID 15115762, 17145710]; TP53BP2 (IP) [PMID 16713569]; CRX (IP) [PMID 16713569]; PICK1 (IP) [PMID 16713569]